Organism: Geobacillus thermodenitrificans (strain NG80-2)

Sub-pathway: S-methyl-5-thio-alpha-D-ribose 1-phosphate from S-methyl-5'-thioadenosine (hydrolase route)
Step 1 of 2: 5'-methylthioadenosine/S-adenosylhomocysteine nucleosidase, gene mtnN (GTNG_2475), UniProt A4IR66, EC 3.2.2.9
  S-adenosyl-L-homocysteine + H2O = S-(5-deoxy-D-ribos-5-yl)-L-homocysteine + adenine [RHEA:17805]
  S-methyl-5'-thioadenosine + H2O = 5-(methylsulfanyl)-D-ribose + adenine [RHEA:13617]
  5'-deoxyadenosine + H2O => 5-deoxy-D-ribose + adenine [RHEA:29859]
  Evidence for the pathway: by sequence model
Step 2 of 2: Methylthioribose kinase, gene mtnK (GTNG_0838), UniProt A4ILL2, EC 2.7.1.100
  5-(methylsulfanyl)-D-ribose + ATP = 5-(methylsulfanyl)-alpha-D-ribose 1-phosphate + ADP + H(+) [RHEA:22312]
  Evidence for the pathway: by sequence model

Sub-pathway: L-methionine from S-methyl-5-thio-alpha-D-ribose 1-phosphate
Step 1 of 6: Methylthioribose-1-phosphate isomerase, gene mtnA (GTNG_0837), UniProt A4ILL1, EC 5.3.1.23
  5-(methylsulfanyl)-alpha-D-ribose 1-phosphate = 5-(methylsulfanyl)-D-ribulose 1-phosphate [RHEA:19989]
  Evidence for the pathway: by sequence model
Step 2 of 6: Methylthioribulose-1-phosphate dehydratase, gene mtnB (GTNG_0843), UniProt A4ILL7, EC 4.2.1.109
  5-(methylsulfanyl)-D-ribulose 1-phosphate = 5-methylsulfanyl-2,3-dioxopentyl phosphate + H2O [RHEA:15549]
  Cofactors: Zn(2+)
  Function: Catalyzes the dehydration of methylthioribulose-1-phosphate (MTRu-1-P) into 2,3-diketo-5-methylthiopentyl-1-phosphate (DK-MTP-1-P).
  Evidence for the pathway: by sequence model
Step 3 of 6: 2,3-diketo-5-methylthiopentyl-1-phosphate enolase, gene mtnW (GTNG_0841), UniProt A4ILL5, EC 5.3.2.5
  5-methylsulfanyl-2,3-dioxopentyl phosphate = 2-hydroxy-5-methylsulfanyl-3-oxopent-1-enyl phosphate [RHEA:18769]
  Cofactors: Mg(2+)
  Function: Catalyzes the enolization of 2,3-diketo-5-methylthiopentyl-1-phosphate (DK-MTP-1-P) into 2-hydroxy-3-keto-5-methylthiopentenyl-1-phosphate (HK-MTPenyl-1-P).
  Evidence for the pathway: by sequence model
Step 4 of 6: 2-hydroxy-3-keto-5-methylthiopentenyl-1-phosphate phosphatase, gene mtnX (GTNG_0842), UniProt A4ILL6, EC 3.1.3.87
  2-hydroxy-5-methylsulfanyl-3-oxopent-1-enyl phosphate + H2O = 1,2-dihydroxy-5-(methylsulfanyl)pent-1-en-3-one + phosphate [RHEA:14481]
  Evidence for the pathway: by sequence model
Step 5 of 6: Acireductone dioxygenase, gene mtnD (GTNG_0844), UniProt A4ILL8, EC 1.13.11.54, 1.13.11.53
  1,2-dihydroxy-5-(methylsulfanyl)pent-1-en-3-one + O2 = 3-(methylsulfanyl)propanoate + CO + formate + 2 H(+) [RHEA:14161]
  1,2-dihydroxy-5-(methylsulfanyl)pent-1-en-3-one + O2 = 4-methylsulfanyl-2-oxobutanoate + formate + 2 H(+) [RHEA:24504]
  Cofactors: Fe(2+), Ni(2+)
  Evidence for the pathway: by sequence model

Pathway: L-methionine biosynthesis via salvage pathway (amino-acid biosynthesis) in Geobacillus thermodenitrificans (strain NG80-2).
